Caption: Schematic representation of the molecular basis of morphine peripheral analgesia. The activation of opioid receptors in primary nociceptive neurons by morphine triggers the activation of the PI3Kγ/AKT pathway that in turn might cause the stimulation of nNOS and an increase in NO production. In last instance, NO, indirectly through stimulation of cGMP/PKG, causes the up-regulation of KATP currents and promotes the hyperpolarization of primary nociceptive neurons. The results described in the figure indicate the following treatments: (A) wortmannin, AS605240, LY294002, and AKT inhibitor IV, and (B) N-propyl-L-arginine. Morphine did not showed peripheral antinociceptive effect in (B) nNOS−/− and (A) PI3Kγ−/− mice.
Paper: Morphine peripheral analgesia depends on activation of the PI3Kγ/AKT/nNOS/NO/KATP signaling pathway. Thiago M. Cunha, et al. Proc Natl Acad Sci U S A. 2010 Mar 2;107(9):4442-4447. PMC2840166, F6
Pathway figure: The molecular basis of morphine peripheral analgesia
